Reaction: NAD+ + 3beta-Hydroxyandrost-5-en-17-one <-> NADH + H+ + Androst-4-ene-3,17-dione (SABIO-RK)
Pathways: Metabolic pathways; Steroid hormone biosynthesis
KEGG Reaction: R01837